Target: MARCHF9
Organism: Homo sapiens
Identifier: Q86YJ5
Protein name: E3 ubiquitin-protein ligase MARCHF9

Regulation collected from pathway and interaction resources:
BIRC6+RPS27A complex activates MARCHF9 [SIGNOR; PMID 34199813]
BIRC6+UBA52 complex activates MARCHF9 [SIGNOR; PMID 34199813]
BIRC6+UBB complex activates MARCHF9 [SIGNOR; PMID 34199813]
BIRC6+UBC complex activates MARCHF9 [SIGNOR; PMID 34199813]
RPS27A+UBE2A complex activates MARCHF9 [SIGNOR; PMID 34199813]
RPS27A+UBE2B complex activates MARCHF9 [SIGNOR; PMID 34199813]
RPS27A+UBE2C complex activates MARCHF9 [SIGNOR; PMID 34199813]
RPS27A+UBE2D1 complex activates MARCHF9 [SIGNOR; PMID 34199813]
RPS27A+UBE2D2 complex activates MARCHF9 [SIGNOR; PMID 34199813]
RPS27A+UBE2D3 complex activates MARCHF9 [SIGNOR; PMID 34199813]
RPS27A+UBE2D4 complex activates MARCHF9 [SIGNOR; PMID 34199813]
RPS27A+UBE2E1 complex activates MARCHF9 [SIGNOR; PMID 34199813]
RPS27A+UBE2E2 complex activates MARCHF9 [SIGNOR; PMID 34199813]
RPS27A+UBE2E3 complex activates MARCHF9 [SIGNOR; PMID 34199813]
RPS27A+UBE2G1 complex activates MARCHF9 [SIGNOR; PMID 34199813]
RPS27A+UBE2G2 complex activates MARCHF9 [SIGNOR; PMID 34199813]
RPS27A+UBE2H complex activates MARCHF9 [SIGNOR; PMID 34199813]
RPS27A+UBE2I complex activates MARCHF9 [SIGNOR; PMID 34199813]
RPS27A+UBE2J1 complex activates MARCHF9 [SIGNOR; PMID 34199813]
RPS27A+UBE2J2 complex activates MARCHF9 [SIGNOR; PMID 34199813]
RPS27A+UBE2K complex activates MARCHF9 [SIGNOR; PMID 34199813]
RPS27A+UBE2L3 complex activates MARCHF9 [SIGNOR; PMID 34199813]
RPS27A+UBE2L5 complex activates MARCHF9 [SIGNOR; PMID 34199813]
RPS27A+UBE2L6 complex activates MARCHF9 [SIGNOR; PMID 34199813]
RPS27A+UBE2M complex activates MARCHF9 [SIGNOR; PMID 34199813]
RPS27A+UBE2N complex activates MARCHF9 [SIGNOR; PMID 34199813]
RPS27A+UBE2NL complex activates MARCHF9 [SIGNOR; PMID 34199813]
RPS27A+UBE2Q1 complex activates MARCHF9 [SIGNOR; PMID 34199813]
RPS27A+UBE2Q2 complex activates MARCHF9 [SIGNOR; PMID 34199813]
RPS27A+UBE2R2 complex activates MARCHF9 [SIGNOR; PMID 34199813]
RPS27A+UBE2S complex activates MARCHF9 [SIGNOR; PMID 34199813]
RPS27A+UBE2T complex activates MARCHF9 [SIGNOR; PMID 34199813]
RPS27A+UBE2U complex activates MARCHF9 [SIGNOR; PMID 34199813]
RPS27A+UBE2V1 complex activates MARCHF9 [SIGNOR; PMID 34199813]
RPS27A+UBE2V2 complex activates MARCHF9 [SIGNOR; PMID 34199813]
RPS27A+UBE2W complex activates MARCHF9 [SIGNOR; PMID 34199813]
RPS27A+UBE2Z complex activates MARCHF9 [SIGNOR; PMID 34199813]
UBA52+UBE2A complex activates MARCHF9 [SIGNOR; PMID 34199813]
UBA52+UBE2B complex activates MARCHF9 [SIGNOR; PMID 34199813]
UBA52+UBE2C complex activates MARCHF9 [SIGNOR; PMID 34199813]
UBA52+UBE2D1 complex activates MARCHF9 [SIGNOR; PMID 34199813]
UBA52+UBE2D2 complex activates MARCHF9 [SIGNOR; PMID 34199813]
UBA52+UBE2D3 complex activates MARCHF9 [SIGNOR; PMID 34199813]
UBA52+UBE2D4 complex activates MARCHF9 [SIGNOR; PMID 34199813]
UBA52+UBE2E1 complex activates MARCHF9 [SIGNOR; PMID 34199813]
UBA52+UBE2E2 complex activates MARCHF9 [SIGNOR; PMID 34199813]
UBA52+UBE2E3 complex activates MARCHF9 [SIGNOR; PMID 34199813]
UBA52+UBE2G1 complex activates MARCHF9 [SIGNOR; PMID 34199813]
UBA52+UBE2G2 complex activates MARCHF9 [SIGNOR; PMID 34199813]
UBA52+UBE2H complex activates MARCHF9 [SIGNOR; PMID 34199813]
UBA52+UBE2I complex activates MARCHF9 [SIGNOR; PMID 34199813]
UBA52+UBE2J1 complex activates MARCHF9 [SIGNOR; PMID 34199813]
UBA52+UBE2J2 complex activates MARCHF9 [SIGNOR; PMID 34199813]
UBA52+UBE2K complex activates MARCHF9 [SIGNOR; PMID 34199813]
UBA52+UBE2L3 complex activates MARCHF9 [SIGNOR; PMID 34199813]
UBA52+UBE2L5 complex activates MARCHF9 [SIGNOR; PMID 34199813]
UBA52+UBE2L6 complex activates MARCHF9 [SIGNOR; PMID 34199813]
UBA52+UBE2M complex activates MARCHF9 [SIGNOR; PMID 34199813]
UBA52+UBE2N complex activates MARCHF9 [SIGNOR; PMID 34199813]
UBA52+UBE2NL complex activates MARCHF9 [SIGNOR; PMID 34199813]
UBA52+UBE2Q1 complex activates MARCHF9 [SIGNOR; PMID 34199813]
UBA52+UBE2Q2 complex activates MARCHF9 [SIGNOR; PMID 34199813]
UBA52+UBE2R2 complex activates MARCHF9 [SIGNOR; PMID 34199813]
UBA52+UBE2S complex activates MARCHF9 [SIGNOR; PMID 34199813]
UBA52+UBE2T complex activates MARCHF9 [SIGNOR; PMID 34199813]
UBA52+UBE2U complex activates MARCHF9 [SIGNOR; PMID 34199813]
UBA52+UBE2V1 complex activates MARCHF9 [SIGNOR; PMID 34199813]
UBA52+UBE2V2 complex activates MARCHF9 [SIGNOR; PMID 34199813]
UBA52+UBE2W complex activates MARCHF9 [SIGNOR; PMID 34199813]
UBA52+UBE2Z complex activates MARCHF9 [SIGNOR; PMID 34199813]
UBB+UBE2A complex activates MARCHF9 [SIGNOR; PMID 34199813]
UBB+UBE2B complex activates MARCHF9 [SIGNOR; PMID 34199813]
UBB+UBE2C complex activates MARCHF9 [SIGNOR; PMID 34199813]
UBB+UBE2D1 complex activates MARCHF9 [SIGNOR; PMID 34199813]
UBB+UBE2D2 complex activates MARCHF9 [SIGNOR; PMID 34199813]
UBB+UBE2D3 complex activates MARCHF9 [SIGNOR; PMID 34199813]
UBB+UBE2D4 complex activates MARCHF9 [SIGNOR; PMID 34199813]
UBB+UBE2E1 complex activates MARCHF9 [SIGNOR; PMID 34199813]
UBB+UBE2E2 complex activates MARCHF9 [SIGNOR; PMID 34199813]
UBB+UBE2E3 complex activates MARCHF9 [SIGNOR; PMID 34199813]
UBB+UBE2G1 complex activates MARCHF9 [SIGNOR; PMID 34199813]
UBB+UBE2G2 complex activates MARCHF9 [SIGNOR; PMID 34199813]
UBB+UBE2H complex activates MARCHF9 [SIGNOR; PMID 34199813]
UBB+UBE2I complex activates MARCHF9 [SIGNOR; PMID 34199813]
UBB+UBE2J1 complex activates MARCHF9 [SIGNOR; PMID 34199813]
UBB+UBE2J2 complex activates MARCHF9 [SIGNOR; PMID 34199813]
UBB+UBE2K complex activates MARCHF9 [SIGNOR; PMID 34199813]
UBB+UBE2L3 complex activates MARCHF9 [SIGNOR; PMID 34199813]
UBB+UBE2L5 complex activates MARCHF9 [SIGNOR; PMID 34199813]
UBB+UBE2L6 complex activates MARCHF9 [SIGNOR; PMID 34199813]
UBB+UBE2M complex activates MARCHF9 [SIGNOR; PMID 34199813]
UBB+UBE2N complex activates MARCHF9 [SIGNOR; PMID 34199813]
UBB+UBE2NL complex activates MARCHF9 [SIGNOR; PMID 34199813]
UBB+UBE2Q1 complex activates MARCHF9 [SIGNOR; PMID 34199813]
UBB+UBE2Q2 complex activates MARCHF9 [SIGNOR; PMID 34199813]
UBB+UBE2R2 complex activates MARCHF9 [SIGNOR; PMID 34199813]
UBB+UBE2S complex activates MARCHF9 [SIGNOR; PMID 34199813]
UBB+UBE2T complex activates MARCHF9 [SIGNOR; PMID 34199813]
UBB+UBE2U complex activates MARCHF9 [SIGNOR; PMID 34199813]
UBB+UBE2V1 complex activates MARCHF9 [SIGNOR; PMID 34199813]
UBB+UBE2V2 complex activates MARCHF9 [SIGNOR; PMID 34199813]
UBB+UBE2W complex activates MARCHF9 [SIGNOR; PMID 34199813]
UBB+UBE2Z complex activates MARCHF9 [SIGNOR; PMID 34199813]
UBC+UBE2A complex activates MARCHF9 [SIGNOR; PMID 34199813]
UBC+UBE2B complex activates MARCHF9 [SIGNOR; PMID 34199813]
UBC+UBE2C complex activates MARCHF9 [SIGNOR; PMID 34199813]
UBC+UBE2D1 complex activates MARCHF9 [SIGNOR; PMID 34199813]
UBC+UBE2D2 complex activates MARCHF9 [SIGNOR; PMID 34199813]
UBC+UBE2D3 complex activates MARCHF9 [SIGNOR; PMID 34199813]
UBC+UBE2D4 complex activates MARCHF9 [SIGNOR; PMID 34199813]
UBC+UBE2E1 complex activates MARCHF9 [SIGNOR; PMID 34199813]
UBC+UBE2E2 complex activates MARCHF9 [SIGNOR; PMID 34199813]
UBC+UBE2E3 complex activates MARCHF9 [SIGNOR; PMID 34199813]
UBC+UBE2G1 complex activates MARCHF9 [SIGNOR; PMID 34199813]
UBC+UBE2G2 complex activates MARCHF9 [SIGNOR; PMID 34199813]
UBC+UBE2H complex activates MARCHF9 [SIGNOR; PMID 34199813]
UBC+UBE2I complex activates MARCHF9 [SIGNOR; PMID 34199813]
UBC+UBE2J1 complex activates MARCHF9 [SIGNOR; PMID 34199813]
UBC+UBE2J2 complex activates MARCHF9 [SIGNOR; PMID 34199813]
UBC+UBE2K complex activates MARCHF9 [SIGNOR; PMID 34199813]
UBC+UBE2L3 complex activates MARCHF9 [SIGNOR; PMID 34199813]
UBC+UBE2L5 complex activates MARCHF9 [SIGNOR; PMID 34199813]
UBC+UBE2L6 complex activates MARCHF9 [SIGNOR; PMID 34199813]
UBC+UBE2M complex activates MARCHF9 [SIGNOR; PMID 34199813]
UBC+UBE2N complex activates MARCHF9 [SIGNOR; PMID 34199813]
UBC+UBE2NL complex activates MARCHF9 [SIGNOR; PMID 34199813]
UBC+UBE2Q1 complex activates MARCHF9 [SIGNOR; PMID 34199813]
UBC+UBE2Q2 complex activates MARCHF9 [SIGNOR; PMID 34199813]
UBC+UBE2R2 complex activates MARCHF9 [SIGNOR; PMID 34199813]
UBC+UBE2S complex activates MARCHF9 [SIGNOR; PMID 34199813]
UBC+UBE2T complex activates MARCHF9 [SIGNOR; PMID 34199813]
UBC+UBE2U complex activates MARCHF9 [SIGNOR; PMID 34199813]
UBC+UBE2V1 complex activates MARCHF9 [SIGNOR; PMID 34199813]
UBC+UBE2V2 complex activates MARCHF9 [SIGNOR; PMID 34199813]
UBC+UBE2W complex activates MARCHF9 [SIGNOR; PMID 34199813]
UBC+UBE2Z complex activates MARCHF9 [SIGNOR; PMID 34199813]

Intercellular roles and location: intracellular, transmembrane